# Pyrethrin II
KEGG compound C09894

## Properties
Formula: C22H28O5
Exact mass: 372.1937
Mol weight: 372.45

## Pathways
alpha-Linolenic acid metabolism (map00592)
Biosynthesis of secondary metabolites (map01110)

## Classification
Lipids > PR  Prenol lipids > PR01 Isoprenoids > PR0102 C10 isoprenoids (monoterpenes) > PR010206 Cyclopropane and cyclobutane monoterpenoids
Phytochemical compounds > Terpenoids > Monoterpenoids (C10) > Others

## Cross-references
CAS: 121-29-9
PubChem: 12080
LIPIDMAPS: LMPR0102060022
KNApSAcK: C00003057
NIKKAJI: J9.710A
